Signalling family: CD276 signalling
Organism: Homo sapiens
Source: CellChatDB v2

Ligand -> receptor pairs (+ joins subunits):
CD276 -> TREML2 (cell-cell contact; PMID 31044564)

Ligand-side genes: CD276 (CD276 antigen)
Receptor genes: TREML2 (Trem-like transcript 2 protein)